Organism: Homo sapiens
Modification: phosphorylation

Substrates and sites (the sources may list a subunit or partner of the modifying enzyme):
- LATS1: Ser909 [SIGNOR; PMID 31569999]

Enzyme: GNA13
Protein name: Guanine nucleotide-binding protein subunit alpha-13